TSEN2: pathway-derived functional interactions
Reactome functional interaction network. Organism: Homo sapiens.

TSEN2 is functionally linked, without direction, to [same complex] CLP1, CPSF1, CPSF4, CSTF2, TSEN15, TSEN34, TSEN54.